EC 2.7.4.4: nucleoside-phosphate kinase (BRENDA)
Reaction: ATP + nucleoside phosphate = ADP + nucleoside diphosphate
Class: Transferases > Transferring phosphorus-containing groups > Phosphotransferases with a phosphate group as acceptor
Synonyms: AMPK1, AMPK2, kinase, nucleoside monophosphate (phosphorylating), NMP kinase, NMP-kinase, nucleoside monophosphate kinase, thymidylate kinase, TMPK
BRENDA pathways: purine metabolism; pyrimidine metabolism; vitamin B1 metabolism
KEGG pathways: Biosynthesis of secondary metabolites; Purine metabolism; Pyrimidine metabolism; Thiamine metabolism
MetaCyc pathways: CMP phosphorylation; UTP and CTP de novo biosynthesis; adenosine ribonucleotides de novo biosynthesis; purine deoxyribonucleosides salvage; pyrimidine deoxyribonucleotide phosphorylation; pyrimidine deoxyribonucleotides biosynthesis from CTP; pyrimidine deoxyribonucleotides de novo biosynthesis I; pyrimidine deoxyribonucleotides de novo biosynthesis II; pyrimidine deoxyribonucleotides de novo biosynthesis III; pyrimidine deoxyribonucleotides de novo biosynthesis IV; superpathway of pyrimidine deoxyribonucleotides de novo biosynthesis (E. coli); thiamine diphosphate biosynthesis I (E. coli); thiamine diphosphate biosynthesis II (Bacillus); thiamine diphosphate salvage I; thiamine diphosphate salvage II

Protein in Homo sapiens: studied in [El Amri 2012, Gallier 2011]
Natural substrates and products in Homo sapiens: ATP + TMP -> ADP + TDP [El Amri 2012]
Substrates and products in Homo sapiens: ATP + [2-[(2R,3S,5R)-3-hydroxy-5-(5-methyl-2,4-dioxo-3,4-dihydropyrimidin-1(2H)-yl)tetrahydrofuran-2-yl]ethyl]boronic acid -> ADP + (2-((2R,3S,5R)-3-hydroxy-5-(5-methyl-2,4-dioxo-3,4-dihydropyrimidin-1(2H)-yl)tetrahydrofuran-2-yl)ethyl)boronic phosphoric anhydride [El Amri 2012]; no activity with 3-(thymin-1-yl)propylboronic acid, (E)-3-(thymin-1-yl)prop-1-enylboronic acid, and (E)-1-(5'-deoxy-thymidin-5'-yl)-vinyl boronic acid [El Amri 2012]; ATP + dAMP -> ADP + dADP (100% activity) [Gallier 2011]; the enzyme shows almost no activity towards tenofovir and adefovir [Gallier 2011]
Inhibitors (-) in Homo sapiens: (E)-1-(5'-deoxy-thymidin-5'-yl)-vinyl boronic acid (about 30% inhibition at 1 mM) [El Amri 2012]; 3-(thymin-1-yl)propylboronic acid (about 10% inhibition at 1 mM) [El Amri 2012]; [(E)-2-[(2R,3S,5R)-5-(6-amino-9H-purin-9-yl)-3-hydroxytetrahydrofuran-2-yl]ethenyl]boronic acid (about 15% inhibition at 1 mM) [El Amri 2012]; [2-[(2R,3S,5R)-3-hydroxy-5-(5-methyl-2,4-dioxo-3,4-dihydropyrimidin-1(2H)-yl)tetrahydrofuran-2-yl]ethyl]boronic acid (about 45% inhibition at 1 mM) [El Amri 2012]; [2-[(2R,3S,5R)-5-(2-amino-6-oxo-1,6-dihydro-9H-purin-9-yl)-3-hydroxytetrahydrofuran-2-yl]ethyl]boronic acid (about 25% inhibition at 1 mM) [El Amri 2012]; [2-[(2R,3S,5R)-5-(4-amino-2-oxopyrimidin-1(2H)-yl)-3-hydroxytetrahydrofuran-2-yl]ethyl]boronic acid (about 55% inhibition at 1 mM) [El Amri 2012]
KM in Homo sapiens: 0.119 mM for [2-[(2R,3S,5R)-3-hydroxy-5-(5-methyl-2,4-dioxo-3,4-dihydropyrimidin-1(2H)-yl)tetrahydrofuran-2-yl]ethyl]boronic acid (in Tris-HCl (50 mM, pH 7.4), KCl (50 mM), MgCl2 (5 mM), at 37°C) [El Amri 2012]; 0.23 mM for TMP (in Tris-HCl (50 mM, pH 7.4), KCl (50 mM), MgCl2 (5 mM), at 37°C) [El Amri 2012]; 0.08 mM for dAMP (isoform AMPK2, in 50 mM Tris/HCl (pH 7.4), 50 mM KCl, 5 mM MgCl2, at 37°C) [Gallier 2011]; 0.14 mM for dAMP (isoform AMPK1, in 50 mM Tris/HCl (pH 7.4), 50 mM KCl, 5 mM MgCl2, at 37°C) [Gallier 2011]
kcat in Homo sapiens: 0.014 s-1 for [2-[(2R,3S,5R)-3-hydroxy-5-(5-methyl-2,4-dioxo-3,4-dihydropyrimidin-1(2H)-yl)tetrahydrofuran-2-yl]ethyl]boronic acid (in Tris-HCl (50 mM, pH 7.4), KCl (50 mM), MgCl2 (5 mM), at 37°C) [El Amri 2012]; 1.25 s-1 for TMP (in Tris-HCl (50 mM, pH 7.4), KCl (50 mM), MgCl2 (5 mM), at 37°C) [El Amri 2012]; 80 s-1 for dAMP (isoform AMPK2, in 50 mM Tris/HCl (pH 7.4), 50 mM KCl, 5 mM MgCl2, at 37°C) [Gallier 2011]; 500 s-1 for dAMP (isoform AMPK1, in 50 mM Tris/HCl (pH 7.4), 50 mM KCl, 5 mM MgCl2, at 37°C) [Gallier 2011]
kcat/KM in Homo sapiens: 0.139 mM-1 s-1 for [2-[(2R,3S,5R)-3-hydroxy-5-(5-methyl-2,4-dioxo-3,4-dihydropyrimidin-1(2H)-yl)tetrahydrofuran-2-yl]ethyl]boronic acid (in Tris-HCl (50 mM, pH 7.4), KCl (50 mM), MgCl2 (5 mM), at 37°C) [El Amri 2012]; 5400 mM-1 s-1 for TMP (in Tris-HCl (50 mM, pH 7.4), KCl (50 mM), MgCl2 (5 mM), at 37°C) [El Amri 2012]; 1000 mM-1 s-1 for dAMP (isoform AMPK2, in 50 mM Tris/HCl (pH 7.4), 50 mM KCl, 5 mM MgCl2, at 37°C) [Gallier 2011]; 3000 mM-1 s-1 for dAMP (isoform AMPK1, in 50 mM Tris/HCl (pH 7.4), 50 mM KCl, 5 mM MgCl2, at 37°C) [Gallier 2011]
Names used in Homo sapiens: NMP kinase [El Amri 2012, Gallier 2011]; thymidylate kinase [El Amri 2012]; TMPK [El Amri 2012]; AMPK1 (isoform) [Gallier 2011]; AMPK2 (isoform) [Gallier 2011]; nucleoside monophosphate kinase [Gallier 2011]

Protein in Bos taurus: studied in [Strominger 1959]
Substrates and products in Bos taurus: ATP + UMP -> ADP + UDP [Strominger 1959]
Metals and ions in Bos taurus: Ca2+ (half as effective as Mg2+ at 4 mM) [Strominger 1959]; Mg2+ (activity saturation at 4 mM) [Strominger 1959]; Mn2+ (as effective as Mg2+) [Strominger 1959]
Activators (+) in Bos taurus: EDTA (variable degree of activation) [Strominger 1959]; glutathione (variable degree of activation) [Strominger 1959]
Specific activity in Bos taurus: description of assay method [Strominger 1959]
Source tissue in Bos taurus: liver [Strominger 1959]
pH range in Bos taurus: 6.5-7.5 (10% of the activity at pH 5.3) [Strominger 1959]
pH stability in Bos taurus: 1.3 (inactivation in few min at 2°C) [Strominger 1959]
Thermal stability in Bos taurus: 80 °C (completely inactivated at pH 7) [Strominger 1959]
Storage in Bos taurus: -15°C, 3 weeks, 75% of its activity lost [Strominger 1959]
Purification in Bos taurus: partial, using ammonium sulfate precipitation [Strominger 1959]

Protein in Sus scrofa: studied in [Ayengar 1956]
Substrates and products in Sus scrofa: ATP + GMP <=> ADP + GDP (GTP, ITP, UTP are not donor substrates, IMP is not acceptor substrate) [Ayengar 1956]; GTP + AMP -> GDP + ADP (GMP, CMP, UMP or IMP are not acceptor substrates) [Ayengar 1956]; ITP + AMP <=> IDP + ADP (IMP or GMP are not acceptor substrates) [Ayengar 1956]
Metals and ions in Sus scrofa: Mg2+ (activation) [Ayengar 1956]
Localisation in Sus scrofa: mitochondrion [Ayengar 1956]
Source tissue in Sus scrofa: kidney [Ayengar 1956]
Temperature optimum in Sus scrofa: 30 °C (assay at) [Ayengar 1956]
pH stability in Sus scrofa: 7 (60°C, stable for 2 min) [Ayengar 1956]
Thermal stability in Sus scrofa: 60 °C (2 min, considerably stable at pH 7) [Ayengar 1956]
Storage in Sus scrofa: frozen, crude enzyme solution, indefinitely [Ayengar 1956]
Purification in Sus scrofa: partial [Ayengar 1956]

References:
[Ayengar 1956] Ayengar, P.; Gibson, D.M.; Sanadi, D.R. Transphosphorylations between nucleoside phosphates (1956), Biochim. Biophys. Acta, 21, 86-91.
[Strominger 1959] Strominger, J.L.; Heppel, L.A.; Maxwell, E.S. Nucleoside monophosphate kinases. Transphosphorilation between adenosine triphosphate and nucleoside monophosphates (1959), Biochim. Biophys. Acta, 32, 412-421.
[El Amri 2012] El Amri, C.; Martin, A.; Vasseur, J.; Smietana, M. Borononucleotides as substrates/binders for human NMP kinases: Enzymatic and spectroscopic evaluation (2012), ChemBioChem, 13, 1605-1612.
[Gallier 2011] Gallier, F.; Alexandre, J.A.; El Amri, C.; Deville-Bonne, D.; Peyrottes, S.; Perigaud, C. 5,6-nucleoside phosphonate analogues architecture: synthesis and comparative evaluation towards metabolic enzymes (2011), ChemMedChem, 6, 1094-1106.